Enzyme: Transferred to 7.6.2.2
EC 3.6.3.44
Class: Hydrolases > Acting on acid anhydrides > Acting on acid anhydrides to catalyse transmembrane movement of substances

## Comment
- Transferred entry: xenobiotic-transporting ATPase. Now EC 7.6.2.2, ABC-type xenobiotic transporter

## History
- EC 3.6.3.44 created 2000 (EC 3.6.3.45 incorporated 2006), modified 2006, deleted 2018
